Fluorometholone
Mus musculus, Comparative Toxicogenomics Database, MeSH D005469

Effects on cell and tissue processes:
- Fluorometholone promotes the reaction [INS protein results in increased establishment of protein localization to plasma membrane], in 3T3-L1 Cells (PMID 30591588)
- Fluorometholone promotes the reaction [[INS protein results in increased establishment of protein localization to plasma membrane] which affects the localization of SLC2A4 protein], in 3T3-L1 Cells (PMID 30591588)
